(5Z,8Z,11Z,14Z)-eicosatetraenoyl-CoA + glycine = N-(5Z,8Z,11Z,14Z)-eicosatetraenoyl-glycine + CoA + H(+)
Rhea reaction RHEA:51364

Left side:
- (5Z,8Z,11Z,14Z)-eicosatetraenoyl-CoA [arachidonoyl-CoA(4−)]: CHEBI:57368; formula C41H62N7O17P3S, charge -4; SMILES CCCCC/C=C\C/C=C\C/C=C\C/C=C\CCCC(=O)SCCNC(=O)CCNC(=O)[C@H](O)C(C)(C)COP(=O)([O-])OP(=O)([O-])OC[C@H]1O[C@@H](n2cnc3c(N)ncnc32)[C@H](O)[C@@H]1OP(=O)([O-])[O-]
- glycine [glycine zwitterion]: CHEBI:57305; formula C2H5NO2, charge 0; SMILES [NH3+]CC(=O)[O-]
Right side:
- N-(5Z,8Z,11Z,14Z)-eicosatetraenoyl-glycine [N-arachidonoylglycinate]: CHEBI:59002; formula C22H34NO3, charge -1; SMILES CCCCC/C=C\C/C=C\C/C=C\C/C=C\CCCC(=O)NCC(=O)[O-]
- CoA [coenzyme A(4−)]: CHEBI:57287; formula C21H32N7O16P3S, charge -4; SMILES CC(C)(COP(=O)([O-])OP(=O)([O-])OC[C@H]1O[C@@H](n2cnc3c(N)ncnc32)[C@H](O)[C@@H]1OP(=O)([O-])[O-])[C@@H](O)C(=O)NCCC(=O)NCCS
- H(+) [hydron]: CHEBI:15378; formula H, charge 1; SMILES [H+]
Reaction SMILES (left to right): CCCCC/C=C\C/C=C\C/C=C\C/C=C\CCCC(=O)SCCNC(=O)CCNC(=O)[C@H](O)C(C)(C)COP(=O)([O-])OP(=O)([O-])OC[C@H]1O[C@@H](N2C=NC3=C2N=CN=C3N)[C@H](O)[C@@H]1OP(=O)([O-])[O-].[NH3+]CC(=O)[O-]>>CCCCC/C=C\C/C=C\C/C=C\C/C=C\CCCC(=O)NCC(=O)[O-].CC(C)(COP(=O)([O-])OP(=O)([O-])OC[C@H]1O[C@@H](N2C=NC3=C2N=CN=C3N)[C@H](O)[C@@H]1OP(=O)([O-])[O-])[C@@H](O)C(=O)NCCC(=O)NCCS.[H+]
Status: approved, chemically balanced.
Gene Ontology function: GO:0047961 glycine N-acyltransferase activity
Specific form of: a fatty acyl-CoA + glycine = an N-(fatty acyl)-glycine + CoA + H(+) (RHEA:64244)

Enzymes curated in Swiss-Prot (1 proteins, 1 organisms):
- Homo sapiens (Human): GLYATL2, Glycine N-acyltransferase-like protein 2 (Q8WU03; physiological direction left-to-right; experimental; PMID:20305126)

Literature: PMID:20305126
